Lividomycin A (cpd17809) in ModelSEED biochemistry

formula C29H60N5O18, charge 5; SMILES [NH3+]C[C@@H]1O[C@H](O[C@H]2[C@@H](O)[C@H](O[C@@H]3[C@@H](O)[C@H]([NH3+])C[C@H]([NH3+])[C@H]3O[C@H]3O[C@H](CO)[C@@H](O)C[C@H]3[NH3+])O[C@@H]2CO)[C@H]([NH3+])[C@@H](O)[C@@H]1O[C@H]1O[C@H](CO)[C@@H](O)[C@H](O)[C@@H]1O; InChIKey DBLVDAUGBTYDFR-SWMBIRFSSA-S

Synonyms: Lividomiosaminol

KEGG C17707, G09624; MetaCyc CPD-14175

Formed in:
- H2O [inside] + ATP [inside] + Lividomycin A [inside] => ADP [inside] + Phosphate [inside] + H+ [inside] + Lividomycin A [outside] (rxn18809, EC 3.6.3.44)